Organism: Bradyrhizobium diazoefficiens (strain JCM 10833 / BCRC 13528 / IAM 13628 / NBRC 14792 / USDA 110)

Sub-pathway: malonyl-CoA from acetyl-CoA
Step 1 of 1: Acetyl-coenzyme A carboxylase carboxyl transferase subunit beta, gene accD (blr0747), UniProt Q89WE3, EC 2.1.3.15
  N(6)-carboxybiotinyl-L-lysyl-[protein] + acetyl-CoA = N(6)-biotinyl-L-lysyl-[protein] + malonyl-CoA [RHEA:54728]
  Location: Cytoplasm
  Function: Component of the acetyl coenzyme A carboxylase (ACC) complex. Biotin carboxylase (BC) catalyzes the carboxylation of biotin on its carrier protein (BCCP) and then the CO(2) group is transferred by the transcarboxylase to acetyl-CoA to form malonyl-CoA.
  Evidence for the pathway: by sequence model

Pathway: malonyl-CoA biosynthesis (lipid metabolism) in Bradyrhizobium diazoefficiens (strain JCM 10833 / BCRC 13528 / IAM 13628 / NBRC 14792 / USDA 110).
